Kinetic measurements of one enzymatic reaction
Homo sapiens: Thiolester hydrolases (EC 3.1.2), ACOT13 (Q9NPJ3). Source: Crystal structure of human thioesterase superfamily member 2 (PMID 16934754).
  forward direction; tissue brain; rate law Michaelis-Menten; recombinant; pH 7.5, 25 °C; concentration(3-Hydroxy-3-methylglutaryl-CoA) 8e-06 M, kcat/Km(3-Hydroxy-3-methylglutaryl-CoA) 27 M^-1 s^-1, Km(3-Hydroxy-3-methylglutaryl-CoA) 0.0029 ± 0.0002 M, kcat 0.079 ± 0.002 s^-1
Homo sapiens: acyl-CoA hydrolase (EC 3.1.2.20), ACOT13 (Q9NPJ3). Source: The mechanisms of human hotdog-fold thioesterase 2 (hTHEM2) substrate recognition and catalysis illuminated by a structure and function based analysis (PMID 19170545).
  forward direction; rate law Michaelis-Menten; recombinant; pH 7.5, 25 °C; Km(3-Hydroxy-3-methylglutaryl-CoA) 0.0029 ± 0.0002 M, kcat/Km(3-Hydroxy-3-methylglutaryl-CoA) 27 M^-1 s^-1, kcat 0.079 ± 0.002 s^-1
Mus musculus: Thiolester hydrolases (EC 3.1.2), Acot13 (Q9CQR4). Source: Thioesterase superfamily member 2 (Them2)/acyl-CoA thioesterase 13 (Acot13): a homotetrameric hotdog fold thioesterase with selectivity for long-chain fatty acyl-CoAs (PMID 19405909).
  forward direction; rate law Michaelis-Menten; recombinant; pH 7.5, 37 °C; Km(3-Hydroxy-3-methylglutaryl-CoA) 0.0003057 M, kcat 0.007 s^-1, kcat/Km(3-Hydroxy-3-methylglutaryl-CoA) 23 M^-1 s^-1, Vmax 1.15e-07 mol s^-1 g^-1, concentration(3-Hydroxy-3-methylglutaryl-CoA) 0 to 0.0001 M

Reaction: H2O + 3-Hydroxy-3-methylglutaryl-CoA <-> Coenzyme A + 3-Hydroxy-3-methylglutarate (SABIO-RK)